GSTO1 (Homo sapiens): relations recorded in Comparative Toxicogenomics Database (part 1 of 3)
This database curates links between chemicals and genes. Its gene-to-gene pairs are inferred by rule, often only because both genes are linked to the same chemical, so the cited papers may not show a direct effect.

GSTO1 catalyses a step that follows the step catalysed by AS3MT [PMID 11511179, 12928150, 15929903, 16407288, 16930657, 22005461 and 2 more]; GSTT1 [PMID 12928150, 15929903, 16930657, 32650499]; N6AMT1 [PMID 10783391, 12928150, 15929903, 16930657, 21193388, 23665909]; SLC2A1 [PMID 9228080, 10783391, 10862609, 12928150, 15929903, 15970797 and 3 more]; SLCO1B1 [PMID 12928150, 15929903, 16479312, 16930657, 23970802].
GSTO1 catalyses a step that precedes the step catalysed by ABCC4 [PMID 12928150, 16930657, 27659809]; AS3MT [PMID 11511179, 12928150, 16407288, 16930657, 22005461, 22868225 and 5 more]; N6AMT1 [PMID 12928150, 16930657, 21193388, 25997655].
GSTO1 changes the state of AAGAB [PMID 16930657, 32406909]; AAMDC [PMID 16930657, 32406909]; AARS1 [PMID 16930657, 32406909]; AARSD1 [PMID 16930657, 32406909]; AASDHPPT [PMID 16930657, 32406909]; ABCA3 [PMID 16930657, 32406909]; ABCA4 [PMID 16930657, 32406909]; ABCC4 [PMID 16930657, 32406909]; ABHD2 [PMID 16930657, 32406909]; ABI3BP [PMID 16930657, 32406909]; ABL2 [PMID 16930657, 32406909]; ABLIM1 [PMID 16930657, 32406909]; ABLIM3 [PMID 16930657, 32406909]; ABRACL [PMID 16930657, 32406909]; ACACA [PMID 16930657, 32406909]; ACACB [PMID 16930657, 32406909]; ACAP2 [PMID 16930657, 32406909]; ACAT1 [PMID 16930657, 32406909]; ACBD5 [PMID 16930657, 32406909]; ACE2 [PMID 16930657, 32406909]; ACOD1 [PMID 16930657, 32406909]; ACOT7 [PMID 16930657, 32406909]; ACOT9 [PMID 16930657, 32406909]; ACP1 [PMID 16930657, 32406909]; ACSL4 [PMID 16930657, 32406909].
GSTO1 changes the state of ACTB [PMID 16930657, 32406909]; ACTL6A [PMID 16930657, 32406909]; ACTN4 [PMID 16930657, 32406909]; ACTR6 [PMID 16930657, 32406909]; ACTR8 [PMID 16930657, 32406909]; ACTRT3 [PMID 16930657, 32406909]; ACVR1 [PMID 16930657, 32406909]; ACYP2 [PMID 16930657, 32406909]; ADAM11 [PMID 16930657, 32406909]; ADAMTS20 [PMID 16930657, 32406909]; ADAMTS6 [PMID 16930657, 32406909]; ADAMTSL3 [PMID 16930657, 32406909]; ADCY7 [PMID 16930657, 32406909]; ADD3 [PMID 16930657, 32406909]; ADGRV1 [PMID 16930657, 32406909]; ADISSP [PMID 16930657, 32406909]; ADK [PMID 16930657, 32406909]; ADM [PMID 16930657, 32406909]; ADM5 [PMID 16930657, 32406909]; ADPRHL1 [PMID 16930657, 32406909]; ADPRM [PMID 16930657, 32406909]; AFAP1 [PMID 16930657, 32406909]; AFDN [PMID 16930657, 32406909]; AFF1 [PMID 16930657, 32406909]; AFF4 [PMID 16930657, 32406909].
GSTO1 changes the state of AFG1L [PMID 16930657, 32406909]; AFG2A [PMID 16930657, 32406909]; AGO3 [PMID 16930657, 32406909]; AHCTF1 [PMID 16930657, 32406909]; AHCY [PMID 16930657, 32406909]; AHNAK [PMID 16930657, 32406909]; AHNAK2 [PMID 16930657, 32406909]; AIDA [PMID 16930657, 32406909]; AIG1 [PMID 16930657, 32406909]; AK2 [PMID 16930657, 32406909]; AKAP10 [PMID 16930657, 32406909]; AKAP12 [PMID 16930657, 32406909]; AKAP6 [PMID 16930657, 32406909]; AKIRIN2 [PMID 16930657, 32406909]; ALDH3B1 [PMID 16930657, 32406909]; ALDH7A1 [PMID 16930657, 32406909]; ALDH9A1 [PMID 16930657, 32406909]; ALDOA [PMID 16930657, 32406909]; ALKBH7 [PMID 16930657, 32406909]; ALMS1 [PMID 16930657, 32406909]; ALPK1 [PMID 16930657, 32406909]; AMMECR1 [PMID 16930657, 32406909]; AMN1 [PMID 16930657, 32406909]; AMOTL1 [PMID 16930657, 32406909]; AMOTL2 [PMID 16930657, 32406909].
GSTO1 changes the state of AMZ2 [PMID 16930657, 32406909]; ANAPC1 [PMID 16930657, 32406909]; ANKDD1A [PMID 16930657, 32406909]; ANKEF1 [PMID 16930657, 32406909]; ANKFY1 [PMID 16930657, 32406909]; ANKIB1 [PMID 16930657, 32406909]; ANKRD13C [PMID 16930657, 32406909]; ANKRD28 [PMID 16930657, 32406909]; ANKRD36 [PMID 16930657, 32406909]; ANKRD36B [PMID 16930657, 32406909]; ANKRD50 [PMID 16930657, 32406909]; ANKRD52 [PMID 16930657, 32406909]; ANKS1A [PMID 16930657, 32406909]; ANLN [PMID 16930657, 32406909]; ANO6 [PMID 16930657, 32406909]; ANPEP [PMID 16930657, 32406909]; ANXA4 [PMID 16930657, 32406909]; AP1G1 [PMID 16930657, 32406909]; AP2B1 [PMID 16930657, 32406909]; AP2S1 [PMID 16930657, 32406909]; AP3S1 [PMID 16930657, 32406909]; AP4E1 [PMID 16930657, 32406909]; APBB2 [PMID 16930657, 32406909]; APC [PMID 16930657, 32406909]; APEX1 [PMID 16930657, 32406909].
GSTO1 changes the state of APOBEC3B [PMID 16930657, 32406909]; APOL2 [PMID 16930657, 32406909]; APOL6 [PMID 16930657, 32406909]; APRT [PMID 16930657, 32406909]; APTX [PMID 16930657, 32406909]; AQR [PMID 16930657, 32406909]; AR [PMID 16930657, 32406909]; ARAP2 [PMID 16930657, 32406909]; ARF3 [PMID 16930657, 32406909]; ARF5 [PMID 16930657, 32406909]; ARFGEF1 [PMID 16930657, 32406909]; ARFGEF2 [PMID 16930657, 32406909]; ARFIP1 [PMID 16930657, 32406909]; ARHGAP11A [PMID 16930657, 32406909]; ARHGAP17 [PMID 16930657, 32406909]; ARHGAP21 [PMID 16930657, 32406909]; ARHGAP26 [PMID 16930657, 32406909]; ARHGAP27P1 [PMID 16930657, 32406909]; ARHGAP29 [PMID 16930657, 32406909]; ARHGAP31 [PMID 16930657, 32406909]; ARHGAP35 [PMID 16930657, 32406909]; ARHGDIB [PMID 16930657, 32406909]; ARHGEF12 [PMID 16930657, 32406909]; ARHGEF28 [PMID 16930657, 32406909]; ARHGEF6 [PMID 16930657, 32406909].
GSTO1 changes the state of ARHGEF7 [PMID 16930657, 32406909]; ARID1B [PMID 16930657, 32406909]; ARID5B [PMID 16930657, 32406909]; ARIH1 [PMID 16930657, 32406909]; ARL14EPL [PMID 16930657, 32406909]; ARL3 [PMID 16930657, 32406909]; ARL4D [PMID 16930657, 32406909]; ARL6IP1 [PMID 16930657, 32406909]; ARL6IP6 [PMID 16930657, 32406909]; ARPC3 [PMID 16930657, 32406909]; ARPC5L [PMID 16930657, 32406909]; AS3MT [PMID 16930657, 22955273, 25349987]; ASAP1 [PMID 16930657, 32406909]; ASAP2 [PMID 16930657, 32406909]; ASB3 [PMID 16930657, 32406909]; ASB9 [PMID 16930657, 32406909]; ASCC3 [PMID 16930657, 32406909]; ASF1B [PMID 16930657, 32406909]; ASRGL1 [PMID 16930657, 32406909]; ATAD1 [PMID 16930657, 32406909]; ATAD2 [PMID 16930657, 32406909]; ATE1 [PMID 16930657, 32406909]; ATF4 [PMID 16930657, 32406909]; ATF6 [PMID 16930657, 22959463]; ATF7IP [PMID 16930657, 32406909].
GSTO1 changes the state of ATG12 [PMID 16930657, 32406909]; ATG2B [PMID 16930657, 32406909]; ATG4C [PMID 16930657, 32406909]; ATIC [PMID 16930657, 32406909]; ATM [PMID 16930657, 32406909]; ATOX1 [PMID 16930657, 32406909]; ATP11A [PMID 16930657, 32406909]; ATP11C [PMID 16930657, 32406909]; ATP2B4 [PMID 16930657, 32406909]; ATP2C1 [PMID 16930657, 32406909]; ATP5F1C [PMID 16930657, 32406909]; ATP5F1E [PMID 16930657, 32406909]; ATP5IF1 [PMID 16930657, 32406909]; ATP5MC1 [PMID 16930657, 32406909]; ATP5MC2 [PMID 16930657, 32406909]; ATP5MC3 [PMID 16930657, 32406909]; ATP5ME [PMID 16930657, 32406909]; ATP5MG [PMID 16930657, 32406909]; ATP5MJ [PMID 16930657, 32406909]; ATP5MK [PMID 16930657, 32406909]; ATP5PB [PMID 16930657, 32406909]; ATP5PD [PMID 16930657, 32406909]; ATP5PO [PMID 16930657, 32406909]; ATP6V0C [PMID 16930657, 32406909]; ATP6V1D [PMID 16930657, 32406909].
GSTO1 changes the state of ATP6V1E1 [PMID 16930657, 32406909]; ATP6V1F [PMID 16930657, 32406909]; ATP8B2 [PMID 16930657, 32406909]; ATP9A [PMID 16930657, 32406909]; ATP9B [PMID 16930657, 32406909]; ATRAID [PMID 16930657, 32406909]; ATRN [PMID 16930657, 32406909]; ATXN10 [PMID 16930657, 32406909]; ATXN1L [PMID 16930657, 32406909]; AURKAIP1 [PMID 16930657, 32406909]; AURKB [PMID 16930657, 32406909]; AVEN [PMID 16930657, 32406909]; AXL [PMID 16930657, 32406909]; AZIN1 [PMID 16930657, 32406909]; B4GALT3 [PMID 16930657, 32406909]; BACH1 [PMID 16930657, 18550526, 32406909]; BAG2 [PMID 16930657, 32406909]; BAHCC1 [PMID 16930657, 32406909]; BAMBI [PMID 16930657, 32406909]; BANF1 [PMID 16930657, 32406909]; BANK1 [PMID 16930657, 32406909]; BAX [PMID 16930657, 32406909]; BCAS2 [PMID 16930657, 32406909]; BCL9 [PMID 16930657, 32406909]; BCLAF1 [PMID 16930657, 32406909].
GSTO1 changes the state of BCOR [PMID 16930657, 32406909]; BCR [PMID 16930657, 32406909]; BCS1L [PMID 16930657, 32406909]; BET1 [PMID 16930657, 32406909]; BICC1 [PMID 16930657, 32406909]; BICRAL [PMID 16930657, 32406909]; BID [PMID 12928150, 16930657, 20045430]; BIRC5 [PMID 16930657, 32406909]; BIRC6 [PMID 16930657, 32406909]; BLM [PMID 16930657, 32406909]; BLOC1S1 [PMID 16930657, 32406909]; BLOC1S3 [PMID 16930657, 32406909]; BLTP1 [PMID 16930657, 32406909]; BLTP3A [PMID 16930657, 32406909]; BLTP3B [PMID 16930657, 32406909]; BMPR2 [PMID 16930657, 32406909]; BMS1P4 [PMID 16930657, 32406909]; BMT2 [PMID 16930657, 32406909]; BNC1 [PMID 16930657, 32406909]; BNIP3 [PMID 16930657, 32406909]; BOD1L1 [PMID 16930657, 32406909]; BOLA3 [PMID 16930657, 32406909]; BPGM [PMID 16930657, 32406909]; BPTF [PMID 16930657, 32406909]; BRCA2 [PMID 16930657, 32406909].
GSTO1 changes the state of BRD1 [PMID 16930657, 32406909]; BRD8 [PMID 16930657, 32406909]; BRPF3 [PMID 16930657, 32406909]; BRWD3 [PMID 16930657, 32406909]; BST2 [PMID 16930657, 32406909]; BTAF1 [PMID 16930657, 32406909]; BTBD10 [PMID 16930657, 32406909]; BTBD3 [PMID 16930657, 32406909]; BTF3 [PMID 16930657, 32406909]; BTF3L4 [PMID 16930657, 32406909]; BTG1 [PMID 16930657, 32406909]; BUB1B [PMID 16930657, 32406909]; BUB3 [PMID 16930657, 32406909]; BUD23 [PMID 16930657, 32406909]; C3 [PMID 16930657, 32406909]; CAB39 [PMID 16930657, 32406909]; CAB39L [PMID 16930657, 32406909]; CACNA1A [PMID 16930657, 32406909]; CACYBP [PMID 16930657, 32406909]; CALCOCO1 [PMID 16930657, 32406909]; CALM1 [PMID 16930657, 32406909]; CAMK2G [PMID 16930657, 32406909]; CAMSAP2 [PMID 16930657, 32406909]; CAPN2 [PMID 16930657, 32406909]; CAPNS1 [PMID 16930657, 32406909].
GSTO1 changes the state of CAPRIN1 [PMID 16930657, 32406909]; CAPZA1 [PMID 16930657, 32406909]; CARHSP1 [PMID 16930657, 32406909]; CASK [PMID 16930657, 32406909]; CASP3 [PMID 12928150, 14674888, 16930657, 17553788, 20083129, 22387748 and 4 more]; CASP7 [PMID 16930657, 22387748]; CASP9 [PMID 16930657, 17553788, 22387748]; CAST [PMID 16930657, 32406909]; CATSPERZ [PMID 16930657, 32406909]; CAV1 [PMID 16930657, 32406909]; CAVIN4 [PMID 16930657, 32406909]; CBFB [PMID 16930657, 32406909]; CBL [PMID 16930657, 32406909]; CBLB [PMID 16930657, 32406909]; CBLL1 [PMID 16930657, 32406909]; CBR1 [PMID 16930657, 32406909]; CBS [PMID 16930657, 32406909]; CBX7 [PMID 16930657, 32406909]; CBY1 [PMID 16930657, 32406909]; CCDC115 [PMID 16930657, 32406909]; CCDC117 [PMID 16930657, 32406909]; CCDC127 [PMID 16930657, 32406909]; CCDC167 [PMID 16930657, 32406909]; CCDC169 [PMID 16930657, 32406909]; CCDC28A [PMID 16930657, 32406909].
GSTO1 changes the state of CCDC34 [PMID 16930657, 32406909]; CCDC43 [PMID 16930657, 32406909]; CCDC59 [PMID 16930657, 32406909]; CCDC69 [PMID 16930657, 32406909]; CCDC90B [PMID 16930657, 32406909]; CCDC93 [PMID 16930657, 32406909]; CCL26 [PMID 16930657, 32406909]; CCNA2 [PMID 16930657, 32406909]; CCNB2 [PMID 16930657, 32406909]; CCND3 [PMID 16930657, 32406909]; CCNDBP1 [PMID 16930657, 32406909]; CCNH [PMID 16930657, 32406909]; CCNYL2 [PMID 16930657, 32406909]; CCP110 [PMID 16930657, 32406909]; CCSAP [PMID 16930657, 32406909]; CCSER2 [PMID 16930657, 32406909]; CCT2 [PMID 16930657, 32406909]; CCT4 [PMID 16930657, 32406909]; CCT5 [PMID 16930657, 32406909]; CCT7 [PMID 16930657, 32406909]; CCT8 [PMID 16930657, 32406909]; CD24 [PMID 16930657, 32406909]; CD2AP [PMID 16930657, 32406909]; CDA [PMID 16930657, 32406909]; CDAN1 [PMID 16930657, 32406909].
GSTO1 changes the state of CDC14A [PMID 16930657, 32406909]; CDC14B [PMID 16930657, 32406909]; CDC20 [PMID 16930657, 32406909]; CDC42 [PMID 16930657, 32406909]; CDC42BPA [PMID 16930657, 32406909]; CDC42BPB [PMID 16930657, 32406909]; CDC42EP3 [PMID 16930657, 32406909]; CDC42EP4 [PMID 16930657, 32406909]; CDC45 [PMID 16930657, 32406909]; CDCA2 [PMID 16930657, 32406909]; CDCA5 [PMID 16930657, 32406909]; CDCA8 [PMID 16930657, 32406909]; CDH1 [PMID 16930657, 31773452]; CDH8 [PMID 16930657, 32406909]; CDK12 [PMID 16930657, 32406909]; CDK14 [PMID 16930657, 32406909]; CDK17 [PMID 16930657, 32406909]; CDK2AP1 [PMID 16930657, 32406909]; CDK2AP2 [PMID 16930657, 32406909]; CDK5 [PMID 16930657, 32406909]; CDK5R1 [PMID 16930657, 18242949]; CDK5RAP2 [PMID 16930657, 32406909]; CDK6 [PMID 16930657, 32406909]; CDK9 [PMID 16930657, 32406909]; CDKL5 [PMID 16930657, 32406909].
GSTO1 changes the state of CDKN1A [PMID 16930657, 32406909]; CDKN2A [PMID 16930657, 32406909]; CDKN2AIPNL [PMID 16930657, 32406909]; CDKN2C [PMID 16930657, 32406909]; CDKN3 [PMID 16930657, 32406909]; CEBPB [PMID 16008523, 16930657]; CEBPG [PMID 16930657, 32406909]; CELSR1 [PMID 16930657, 32406909]; CENPA [PMID 16930657, 32406909]; CENPE [PMID 16930657, 32406909]; CENPF [PMID 16930657, 32406909]; CENPH [PMID 16930657, 32406909]; CENPL [PMID 16930657, 32406909]; CENPW [PMID 16930657, 32406909]; CEP112 [PMID 16930657, 32406909]; CEP120 [PMID 16930657, 32406909]; CEP135 [PMID 16930657, 32406909]; CEP152 [PMID 16930657, 32406909]; CEP170 [PMID 16930657, 32406909]; CEP192 [PMID 16930657, 32406909]; CEP20 [PMID 16930657, 32406909]; CEP250 [PMID 16930657, 32406909]; CEP350 [PMID 16930657, 32406909]; CEP44 [PMID 16930657, 32406909]; CEP83 [PMID 16930657, 32406909].
GSTO1 changes the state of CEP97 [PMID 16930657, 32406909]; CERK [PMID 16930657, 32406909]; CERS6 [PMID 16930657, 32406909]; CERT1 [PMID 16930657, 32406909]; CETN2 [PMID 16930657, 32406909]; CETN3 [PMID 16930657, 32406909]; CFAP20 [PMID 16930657, 32406909]; CFAP97 [PMID 16930657, 32406909]; CGNL1 [PMID 16930657, 32406909]; CGRRF1 [PMID 16930657, 32406909]; CH25H [PMID 16930657, 32406909]; CHAC1 [PMID 16930657, 32406909]; CHASERR [PMID 16930657, 32406909]; CHCHD1 [PMID 16930657, 32406909]; CHCHD2 [PMID 16930657, 32406909]; CHCHD3 [PMID 16930657, 32406909]; CHCHD4 [PMID 16930657, 32406909]; CHCHD5 [PMID 16930657, 32406909]; CHD2 [PMID 16930657, 32406909]; CHD3 [PMID 16930657, 32406909]; CHD6 [PMID 16930657, 32406909]; CHD8 [PMID 16930657, 32406909]; CHD9 [PMID 16930657, 32406909]; CHFR [PMID 16930657, 32406909]; CHM [PMID 16930657, 32406909].
GSTO1 changes the state of CHMP5 [PMID 16930657, 32406909]; CHN1 [PMID 16930657, 32406909]; CHORDC1 [PMID 16930657, 32406909]; CHP1 [PMID 16930657, 32406909]; CHRDL1 [PMID 16930657, 32406909]; CHST11 [PMID 16930657, 32406909]; CHTF18 [PMID 16930657, 32406909]; CHUK [PMID 16930657, 33097607]; CIAO2A [PMID 16930657, 32406909]; CIAO2B [PMID 16930657, 32406909]; CIART [PMID 16930657, 32406909]; CIR1 [PMID 16930657, 32406909]; CIT [PMID 16930657, 32406909]; CITED2 [PMID 16930657, 32406909]; CKAP2L [PMID 16930657, 32406909]; CKAP5 [PMID 16930657, 32406909]; CKLF [PMID 16930657, 32406909]; CKS1B [PMID 16930657, 32406909]; CKS2 [PMID 16930657, 32406909]; CLASP1 [PMID 16930657, 32406909]; CLASP2 [PMID 16930657, 32406909]; CLDN14 [PMID 16930657, 32406909]; CLDN3 [PMID 16930657, 32406909]; CLEC11A [PMID 16930657, 32406909]; CLEC2B [PMID 16930657, 32406909].
GSTO1 changes the state of CLIC1 [PMID 16930657, 32406909]; CLIC4 [PMID 16930657, 32406909]; CLIP1 [PMID 16930657, 32406909]; CLIP2 [PMID 16930657, 32406909]; CLNS1A [PMID 16930657, 32406909]; CLPP [PMID 16930657, 32406909]; CLPX [PMID 16930657, 32406909]; CLTA [PMID 16930657, 32406909]; CLTB [PMID 16930657, 32406909]; CLTC [PMID 16930657, 32406909]; CLTRN [PMID 16930657, 32406909]; CMC1 [PMID 16930657, 32406909]; CMSS1 [PMID 16930657, 32406909]; CNBP [PMID 16930657, 32406909]; CNIH4 [PMID 16930657, 32406909]; CNKSR3 [PMID 16930657, 32406909]; CNOT1 [PMID 16930657, 32406909]; CNOT2 [PMID 16930657, 32406909]; CNOT6 [PMID 16930657, 32406909]; CNOT9 [PMID 16930657, 32406909]; CNRIP1 [PMID 16930657, 32406909]; CNST [PMID 16930657, 32406909]; COA1 [PMID 16930657, 32406909]; COA4 [PMID 16930657, 32406909]; COA8 [PMID 16930657, 32406909].
GSTO1 changes the state of COG2 [PMID 16930657, 32406909]; COG3 [PMID 16930657, 32406909]; COG6 [PMID 16930657, 32406909]; COL12A1 [PMID 16930657, 32406909]; COL27A1 [PMID 16930657, 32406909]; COL3A1 [PMID 16930657, 32406909]; COL4A1 [PMID 16930657, 32406909]; COL5A1 [PMID 16930657, 32406909]; COL5A2 [PMID 16930657, 32406909]; COL6A3 [PMID 16930657, 32406909]; COMMD1 [PMID 16930657, 32406909]; COMMD10 [PMID 16930657, 32406909]; COMMD4 [PMID 16930657, 32406909]; COMMD6 [PMID 16930657, 32406909]; COMMD9 [PMID 16930657, 32406909]; COPB1 [PMID 16930657, 32406909]; COPRS [PMID 16930657, 32406909]; COPS4 [PMID 16930657, 32406909]; COPS6 [PMID 16930657, 32406909]; COPS8 [PMID 16930657, 32406909]; COPS9 [PMID 16930657, 32406909]; COPZ1 [PMID 16930657, 32406909]; COQ10B [PMID 16930657, 32406909]; COQ2 [PMID 16930657, 32406909]; COQ3 [PMID 16930657, 32406909].
GSTO1 changes the state of COQ5 [PMID 16930657, 32406909]; COTL1 [PMID 16930657, 32406909]; COX14 [PMID 16930657, 32406909]; COX16 [PMID 16930657, 32406909]; COX4I1 [PMID 16930657, 32406909]; COX5A [PMID 16930657, 32406909]; COX5B [PMID 16930657, 32406909]; COX6A1 [PMID 16930657, 32406909]; COX6B1 [PMID 16930657, 32406909]; COX6C [PMID 16930657, 32406909]; COX7A2 [PMID 16930657, 32406909]; COX7A2L [PMID 16930657, 32406909]; COX7B [PMID 16930657, 32406909]; COX7C [PMID 16930657, 32406909]; COX8A [PMID 16930657, 32406909]; CPEB2 [PMID 16930657, 32406909]; CPEB3 [PMID 16930657, 32406909]; CPEB4 [PMID 16930657, 32406909]; CPLANE1 [PMID 16930657, 32406909]; CPS1 [PMID 16930657, 32406909]; CPSF1 [PMID 16930657, 32406909]; CPSF2 [PMID 16930657, 32406909]; CPSF3 [PMID 16930657, 32406909]; CRAMP1 [PMID 16930657, 32406909]; CREB1 [PMID 16930657, 32406909].
GSTO1 changes the state of CREB3L2 [PMID 16930657, 32406909]; CREB5 [PMID 16930657, 32406909]; CREBBP [PMID 16930657, 20199942, 32406909, 33097607]; CREBRF [PMID 16930657, 32406909]; CRIP2 [PMID 16930657, 32406909]; CRIPT [PMID 16930657, 32406909]; CRYL1 [PMID 16930657, 32406909]; CRYZL1 [PMID 16930657, 32406909]; CSE1L [PMID 16930657, 32406909]; CSNK1E [PMID 16930657, 29109149]; CSNK1G3 [PMID 16930657, 32406909]; CSNK2B [PMID 16930657, 32406909]; CSRNP3 [PMID 16930657, 32406909]; CSRP2 [PMID 16930657, 32406909]; CSTF1 [PMID 16930657, 32406909]; CTBP2 [PMID 16930657, 32406909]; CTCF [PMID 16930657, 32406909]; CTDSPL2 [PMID 16930657, 32406909]; CTNNB1 [PMID 16930657, 32406909]; CTTNBP2NL [PMID 16930657, 32406909]; CUEDC2 [PMID 16930657, 32406909]; CUL2 [PMID 16930657, 32406909]; CUL3 [PMID 12928150, 16930657, 18417180, 32406909]; CUL5 [PMID 16930657, 32406909]; CUL9 [PMID 16930657, 32406909].
GSTO1 changes the state of CUX1 [PMID 16930657, 32406909]; CWC22 [PMID 16930657, 32406909]; CWC27 [PMID 16930657, 32406909]; CWF19L1 [PMID 16930657, 32406909]; CXCL8 [PMID 12928150, 16930657, 22015448, 24140498, 25680285]; CYC1 [PMID 16930657, 32406909]; CYCS [PMID 16930657, 17553788]; CYFIP1 [PMID 16930657, 32406909]; CYP26B1 [PMID 16930657, 32406909]; CYSTM1 [PMID 16930657, 32406909]; CYTH3 [PMID 16930657, 32406909]; CYTOR [PMID 16930657, 32406909]; DAAM1 [PMID 16930657, 32406909]; DANCR [PMID 16930657, 32406909]; DAPK1 [PMID 16930657, 30177839]; DARS1-AS1 [PMID 16930657, 32406909]; DBF4 [PMID 16930657, 32406909]; DBI [PMID 16930657, 32406909]; DBT [PMID 16930657, 32406909]; DCAKD [PMID 16930657, 32406909]; DCK [PMID 16930657, 32406909]; DCP2 [PMID 16930657, 32406909]; DCTN3 [PMID 16930657, 32406909]; DCTN5 [PMID 16930657, 32406909]; DCTPP1 [PMID 16930657, 32406909].
GSTO1 changes the state of DCUN1D5 [PMID 16930657, 32406909]; DDHD1 [PMID 16930657, 32406909]; DDIT3 [PMID 16930657, 32406909]; DDIT4 [PMID 16008523, 16930657]; DDT [PMID 16930657, 32406909]; DDX1 [PMID 16930657, 32406909]; DDX17 [PMID 16930657, 32406909]; DDX3X [PMID 16930657, 32406909]; DDX42 [PMID 16930657, 32406909]; DDX5 [PMID 16930657, 32406909]; DDX60 [PMID 16930657, 32406909]; DDX60L [PMID 16930657, 32406909]; DECR1 [PMID 16930657, 32406909]; DENND5A [PMID 16930657, 32406909]; DERA [PMID 16930657, 32406909]; DFFA [PMID 16930657, 32406909]; DGKA [PMID 16930657, 32406909]; DGKH [PMID 16930657, 32406909]; DGUOK [PMID 16930657, 32406909]; DHRS2 [PMID 16930657, 32406909]; DHX15 [PMID 16930657, 32406909]; DIABLO [PMID 16930657, 32406909]; DIAPH2 [PMID 16930657, 32406909]; DICER1 [PMID 16930657, 32406909]; DIP2A [PMID 16930657, 32406909].
GSTO1 changes the state of DIP2B [PMID 16930657, 32406909]; DLAT [PMID 16930657, 32406909]; DLG1 [PMID 16930657, 32406909]; DLG5 [PMID 16930657, 32406909]; DLGAP1-AS2 [PMID 16930657, 32406909]; DLST [PMID 16930657, 32406909]; DMAC1 [PMID 16930657, 32406909]; DMAC2 [PMID 16930657, 32406909]; DMD [PMID 16930657, 32406909]; DNA2 [PMID 16930657, 32406909]; DNAAF10 [PMID 16930657, 32406909]; DNAH1 [PMID 16930657, 32406909]; DNAJB1 [PMID 16930657, 32406909]; DNAJB14 [PMID 16930657, 32406909]; DNAJC13 [PMID 16930657, 32406909]; DNAL1 [PMID 16930657, 32406909]; DNM2 [PMID 16930657, 32406909]; DNMBP [PMID 16930657, 32406909]; DNMT3B [PMID 16930657, 32406909]; DOCK1 [PMID 16930657, 32406909]; DOCK10 [PMID 16930657, 32406909]; DOCK11 [PMID 16930657, 32406909]; DOCK4 [PMID 16930657, 32406909]; DOCK5 [PMID 16930657, 32406909]; DOCK6 [PMID 16930657, 32406909].
GSTO1 changes the state of DOCK7 [PMID 16930657, 32406909]; DOCK9 [PMID 16930657, 32406909]; DOP1B [PMID 16930657, 32406909]; DPCD [PMID 16930657, 32406909]; DPP8 [PMID 16930657, 32406909]; DPP9 [PMID 16930657, 32406909]; DPY19L4 [PMID 16930657, 32406909]; DPY30 [PMID 16930657, 32406909]; DRG1 [PMID 16930657, 32406909]; DROSHA [PMID 16930657, 32406909]; DST [PMID 16930657, 32406909]; DSTN [PMID 16930657, 32406909]; DSTYK [PMID 16930657, 32406909]; DTD1 [PMID 16930657, 32406909]; DTWD1 [PMID 16930657, 32406909]; DTYMK [PMID 16930657, 32406909]; DUSP1 [PMID 16930657, 32406909]; DUT [PMID 16930657, 32406909]; DYNC1H1 [PMID 16930657, 32406909]; DYNC1LI1 [PMID 16930657, 32406909]; DYNC1LI2 [PMID 16930657, 32406909]; DYNLL1 [PMID 16930657, 32406909]; DYNLRB1 [PMID 16930657, 32406909]; DYRK1A [PMID 16930657, 32406909]; DYRK2 [PMID 16930657, 32406909].
GSTO1 changes the state of DYSF [PMID 16930657, 32406909]; DZIP1L [PMID 16930657, 32406909]; E2F7 [PMID 16930657, 32406909]; E2F8 [PMID 16930657, 32406909]; EBP [PMID 16930657, 32406909]; ECHS1 [PMID 16930657, 32406909]; ECI2 [PMID 16930657, 32406909]; ECPAS [PMID 16930657, 32406909]; ECT2 [PMID 16930657, 32406909]; EEA1 [PMID 16930657, 32406909]; EEF1A1 [PMID 16930657, 32406909]; EEF1B2 [PMID 16930657, 32406909]; EEF1G [PMID 16930657, 32406909]; EEIG1 [PMID 16930657, 32406909]; EFEMP1 [PMID 16930657, 22872678]; EFHD2 [PMID 16930657, 32406909]; EFR3A [PMID 16930657, 32406909]; EGF [PMID 16930657, 31773452]; EGFR [PMID 16930657, 32406909]; EGR1 [PMID 16930657, 32406909]; EHMT1 [PMID 16930657, 32406909]; EIF1 [PMID 16930657, 32406909]; EIF1AY [PMID 16930657, 32406909]; EIF1B [PMID 16930657, 32406909]; EIF2AK2 [PMID 16930657, 32406909].
GSTO1 changes the state of EIF2D [PMID 16930657, 32406909]; EIF2S1 [PMID 16930657, 32406909]; EIF2S2 [PMID 16930657, 32406909]; EIF3A [PMID 16930657, 32406909]; EIF3E [PMID 16930657, 32406909]; EIF3F [PMID 16930657, 32406909]; EIF3G [PMID 16930657, 32406909]; EIF3I [PMID 16930657, 32406909]; EIF3K [PMID 16930657, 32406909]; EIF3L [PMID 16930657, 32406909]; EIF3M [PMID 16930657, 32406909]; EIF4E [PMID 12781867, 16930657]; EIF4E3 [PMID 16930657, 32406909]; EIF4EBP1 [PMID 16930657, 32406909]; EIF4G1 [PMID 12781867, 16930657, 32406909]; EIF4G3 [PMID 16930657, 32406909]; EIF4H [PMID 16930657, 32406909]; EIF5A [PMID 16930657, 32406909]; EIF6 [PMID 16930657, 32406909]; EIPR1 [PMID 16930657, 32406909]; ELF1 [PMID 16930657, 32406909]; ELK1 [PMID 16008523, 16930657]; ELK3 [PMID 16930657, 32406909]; ELL2 [PMID 16930657, 32406909]; ELOB [PMID 16930657, 32406909].
GSTO1 changes the state of ELOC [PMID 16930657, 32406909]; EMC2 [PMID 16930657, 32406909]; EMC7 [PMID 16930657, 32406909]; EMD [PMID 16930657, 32406909]; EMG1 [PMID 16930657, 32406909]; EML1 [PMID 16930657, 32406909]; EMP2 [PMID 16930657, 32406909]; EMSY [PMID 16930657, 32406909]; ENAH [PMID 16930657, 32406909]; ENO1 [PMID 16930657, 32406909]; ENSA [PMID 16930657, 32406909]; ENY2 [PMID 16930657, 32406909]; EP300 [PMID 16930657, 32406909, 33097607]; EP400 [PMID 16930657, 32406909]; EPB41L3 [PMID 16930657, 32406909]; EPB41L4A-AS1 [PMID 16930657, 32406909]; EPB41L5 [PMID 16930657, 32406909]; EPC2 [PMID 16930657, 32406909]; EPCIP [PMID 16930657, 32406909]; EPG5 [PMID 16930657, 32406909]; EPHA4 [PMID 16930657, 32406909]; EPRS1 [PMID 16930657, 32406909]; ERAL1 [PMID 16930657, 32406909]; ERC1 [PMID 16930657, 32406909]; ERCC6 [PMID 16930657, 32406909].
GSTO1 changes the state of ERCC6L [PMID 16930657, 32406909]; ERG28 [PMID 16930657, 32406909]; ERH [PMID 16930657, 32406909]; ERI3 [PMID 16930657, 32406909]; ERMP1 [PMID 16930657, 32406909]; ERN1 [PMID 16930657, 32406909]; ERP29 [PMID 16930657, 32406909]; ESCO1 [PMID 16930657, 32406909]; ESCO2 [PMID 16930657, 32406909]; ESD [PMID 16930657, 32406909]; ESPL1 [PMID 16930657, 32406909]; ESR1 [PMID 11014213, 15963345, 16930657]; ESYT1 [PMID 16930657, 32406909]; ETFA [PMID 16930657, 32406909]; ETFB [PMID 16930657, 32406909]; ETS1 [PMID 16930657, 30177839]; ETS2 [PMID 16930657, 32406909]; ETV1 [PMID 16930657, 32406909]; ETV3 [PMID 16930657, 32406909]; ETV5 [PMID 16930657, 32406909]; EVA1A [PMID 16930657, 32406909]; EVA1B [PMID 16930657, 32406909]; EVC [PMID 16930657, 32406909]; EVPL [PMID 16930657, 32406909]; EXOC2 [PMID 16930657, 32406909].
GSTO1 changes the state of EXOC4 [PMID 16930657, 32406909]; EXOC6B [PMID 16930657, 32406909]; EXOSC1 [PMID 16930657, 32406909]; EXOSC8 [PMID 16930657, 32406909]; EYA1 [PMID 16930657, 32406909]; EYA4 [PMID 16930657, 32406909]; FABP4 [PMID 16930657, 32406909]; FABP5 [PMID 16930657, 32406909]; FAM120A [PMID 16930657, 32406909]; FAM13B [PMID 16930657, 32406909]; FAM162A [PMID 16930657, 32406909]; FAM168A [PMID 16930657, 32406909]; FAM20B [PMID 16930657, 32406909]; FAM210A [PMID 16930657, 32406909]; FAM210B [PMID 16930657, 32406909]; FAM220A [PMID 16930657, 32406909]; FAM53B [PMID 16930657, 32406909]; FAM83D [PMID 16930657, 32406909]; FAM86DP [PMID 16930657, 32406909]; FAM86EP [PMID 16930657, 32406909]; FAM91A1 [PMID 16930657, 32406909]; FANCD2 [PMID 16930657, 32406909]; FANCI [PMID 16930657, 32406909]; FANCL [PMID 16930657, 28535027]; FAR1 [PMID 16930657, 32406909].
GSTO1 changes the state of FARP1 [PMID 16930657, 32406909]; FARSB [PMID 16930657, 32406909]; FAS [PMID 16930657, 32406909]; FASN [PMID 16930657, 32406909]; FAT4 [PMID 16930657, 32406909]; FAU [PMID 16930657, 32406909]; FBF1 [PMID 16930657, 32406909]; FBL [PMID 16930657, 32406909]; FBN1 [PMID 16930657, 32406909]; FBN2 [PMID 16930657, 32406909]; FBRSL1 [PMID 16930657, 32406909]; FBXL20 [PMID 16930657, 32406909]; FBXO42 [PMID 16930657, 32406909]; FBXW11 [PMID 16930657, 32406909]; FBXW8 [PMID 16930657, 32406909]; FCGBP [PMID 16930657, 32406909]; FCHO2 [PMID 16930657, 32406909]; FCHSD1 [PMID 16930657, 32406909]; FDFT1 [PMID 16930657, 32406909]; FDPS [PMID 16930657, 32406909]; FDX1 [PMID 16930657, 32406909]; FEM1C [PMID 16930657, 32406909]; FEN1 [PMID 16930657, 32406909]; FER [PMID 16930657, 32406909]; FER1L4 [PMID 16930657, 32406909].
GSTO1 changes the state of FHIP1A [PMID 16930657, 32406909]; FHL2 [PMID 16930657, 32406909]; FIGN [PMID 16930657, 32406909]; FIGNL1 [PMID 16930657, 32406909]; FIS1 [PMID 16930657, 32406909]; FKBP1A [PMID 16930657, 32406909]; FKTN [PMID 16930657, 32406909]; FLNA [PMID 16930657, 32406909]; FLNB [PMID 16930657, 32406909]; FLNC [PMID 16930657, 32406909]; FLYWCH1 [PMID 16930657, 32406909]; FMN2 [PMID 16930657, 32406909]; FMNL2 [PMID 16930657, 32406909]; FMR1 [PMID 16930657, 32406909]; FN1 [PMID 16930657, 32406909]; FN3KRP [PMID 16930657, 32406909]; FNBP1 [PMID 16930657, 32406909]; FNBP1L [PMID 16930657, 32406909]; FNDC11 [PMID 16930657, 32406909]; FNIP1 [PMID 16930657, 32406909]; FOS [PMID 16930657, 32406909]; FOXA1 [PMID 16930657, 32406909]; FOXJ2 [PMID 16930657, 32406909]; FOXK1 [PMID 16930657, 32406909]; FOXN2 [PMID 16930657, 32406909].
GSTO1 changes the state of FOXO3 [PMID 16930657, 32406909]; FRG1 [PMID 16930657, 32406909]; FRS2 [PMID 16930657, 32406909]; FRYL [PMID 16930657, 32406909]; FSTL3 [PMID 16930657, 32406909]; FTL [PMID 16930657, 32406909]; FUBP3 [PMID 16930657, 32406909]; FUNDC1 [PMID 16930657, 32406909]; FXN [PMID 16930657, 32406909]; G0S2 [PMID 16930657, 32406909]; G2E3 [PMID 16930657, 32406909]; G3BP1 [PMID 16930657, 32406909]; G3BP2 [PMID 16930657, 32406909]; G6PC3 [PMID 16930657, 32406909]; GABARAP [PMID 16930657, 32406909]; GABBR1 [PMID 16930657, 32406909]; GABRA3 [PMID 16930657, 32406909]; GADD45GIP1 [PMID 16930657, 32406909]; GALC [PMID 16930657, 32406909]; GALK2 [PMID 16930657, 32406909]; GAN [PMID 16930657, 32406909]; GAPVD1 [PMID 16930657, 32406909]; GAR1 [PMID 16930657, 32406909]; GAS5 [PMID 16930657, 32406909]; GATA6 [PMID 16930657, 32406909].
GSTO1 changes the state of GBF1 [PMID 16930657, 32406909]; GCA [PMID 16930657, 32406909]; GCLC [PMID 16930657, 32406909]; GCN1 [PMID 16930657, 32406909]; GDF15 [PMID 16930657, 32406909]; GDI2 [PMID 16930657, 32406909]; GEM [PMID 16930657, 32406909]; GEMIN2 [PMID 16930657, 32406909]; GEMIN6 [PMID 16930657, 32406909]; GFM1 [PMID 16930657, 32406909]; GFPT1 [PMID 16930657, 32406909]; GGCT [PMID 16930657, 32406909]; GGH [PMID 16930657, 32406909]; GHITM [PMID 16930657, 32406909]; GIHCG [PMID 16930657, 32406909]; GINS2 [PMID 16930657, 32406909]; GINS3 [PMID 16930657, 32406909]; GK [PMID 16930657, 32406909]; GLCCI1 [PMID 16930657, 32406909]; GLIPR2 [PMID 16930657, 32406909]; GLIS1 [PMID 16930657, 32406909]; GLO1 [PMID 16930657, 32406909]; GLRX3 [PMID 16930657, 32406909]; GLRX5 [PMID 16930657, 32406909]; GLUD1 [PMID 16930657, 32406909].
GSTO1 changes the state of GMCL1 [PMID 16930657, 32406909]; GMPPA [PMID 16930657, 32406909]; GNAI2 [PMID 16930657, 32406909]; GNAI3 [PMID 16930657, 32406909]; GNB2 [PMID 16930657, 32406909]; GNE [PMID 16930657, 32406909]; GNG10 [PMID 16930657, 32406909]; GNG11 [PMID 16930657, 32406909]; GNPAT [PMID 16930657, 32406909]; GNPDA1 [PMID 16930657, 32406909]; GNPNAT1 [PMID 16930657, 32406909]; GNPTAB [PMID 16930657, 32406909]; GOLGA3 [PMID 16930657, 32406909]; GOLGA7 [PMID 16930657, 32406909]; GOLGB1 [PMID 16930657, 32406909]; GOLT1B [PMID 16930657, 32406909]; GON4L [PMID 16930657, 32406909]; GORASP2 [PMID 16930657, 32406909]; GOT1 [PMID 16930657, 32406909]; GOT2 [PMID 16930657, 32406909]; GPATCH11 [PMID 16930657, 32406909]; GPATCH8 [PMID 16930657, 32406909]; GPHN [PMID 16930657, 32406909]; GPM6A [PMID 16930657, 32406909]; GPS1 [PMID 16930657, 32406909].
GSTO1 changes the state of GPSM2 [PMID 16930657, 32406909]; GPT2 [PMID 16930657, 32406909]; GPX1 [PMID 16930657, 32406909]; GPX8 [PMID 16930657, 32406909]; GRAMD1B [PMID 16930657, 32406909]; GRB10 [PMID 16930657, 32406909]; GRB2 [PMID 14674888, 16930657]; GREM1 [PMID 16930657, 32406909]; GRHL1 [PMID 16930657, 32406909]; GRPEL2 [PMID 16930657, 32406909]; GSKIP [PMID 16930657, 32406909]; GSTM3 [PMID 16930657, 32406909]; GSTP1 [PMID 16930657, 32406909]; GSTT1 [PMID 16930657, 32406909]; GSTZ1 [PMID 16930657, 32406909]; GTDC1 [PMID 16930657, 32406909]; GTF2A1 [PMID 16930657, 32406909]; GTF2A2 [PMID 16930657, 32406909]; GTF2B [PMID 16930657, 32406909]; GTF2F2 [PMID 16930657, 32406909]; GTF2H5 [PMID 16930657, 32406909]; GTF3C3 [PMID 16930657, 32406909]; GTPBP1 [PMID 16930657, 32406909]; GUK1 [PMID 16930657, 32406909]; GULP1 [PMID 16930657, 32406909].
GSTO1 changes the state of GYG1 [PMID 16930657, 32406909]; H1-3 [PMID 16930657, 32406909]; H2AC20 [PMID 16930657, 32406909]; H2ACP1 [PMID 16930657, 32406909]; H2AX [PMID 16930657, 32406909]; H2AZ1 [PMID 16930657, 32406909]; H3-3A [PMID 16930657, 32406909]; H3-3B [PMID 16930657, 32406909]; H4C1 [PMID 16930657, 32406909]; H4C11 [PMID 16930657, 32406909]; H4C12 [PMID 16930657, 32406909]; H4C13 [PMID 16930657, 32406909]; H4C14 [PMID 16930657, 32406909]; H4C15 [PMID 16930657, 32406909]; H4C16 [PMID 16930657, 32406909]; H4C2 [PMID 16930657, 32406909]; H4C3 [PMID 16930657, 32406909]; H4C4 [PMID 16930657, 32406909]; H4C5 [PMID 16930657, 32406909]; H4C6 [PMID 16930657, 32406909]; H4C8 [PMID 16930657, 32406909]; H4C9 [PMID 16930657, 32406909]; HACE1 [PMID 16930657, 32406909]; HAT1 [PMID 16930657, 32406909]; HAUS6 [PMID 16930657, 32406909].